INTS7
Organism: Homo sapiens
Identifier: Q9NVH2
Protein name: Integrator complex subunit 7

Regulation collected from pathway and interaction resources:
1. AR (Androgen receptor) regulates transcription of INTS7 [HTRIdb; PMID 20610535]
2. TP53 (Cellular tumor antigen p53) represses transcription of INTS7 [ARACNe-GTEx, ExTRI, GEREDB, PAZAR, TFactS, DoRothEA confidence A; PMID 18213392]

Intercellular roles and location: intracellular, transmembrane